MNXR144954: Gamma butyrobetaine transport in via ABC system

Reaction: H(+) [side 1] + ADP [side 1] + Gamma-butyrobetaine [side 1] + phosphate [side 1] = ATP [side 1] + Gamma-butyrobetaine [side 2] + H2O [side 1]
Mass and charge balanced. Transport between compartments.
Compounds:
- H(+) (MNXM1; mnx:PROTON), H, charge 1, SMILES [H+]
- ADP (MNXM40333; chebi:456216), C10H12N5O10P2, charge -3, SMILES NC1=NC=NC2=C1N=CN2[C@@H]1O[C@H](COP(=O)([O-])OP(=O)([O-])[O-])[C@@H](O)[C@H]1O
- Gamma-butyrobetaine (MNXM738926; biggM:gbbtn)
- phosphate (MNXM9; chebi:43474), HO4P, charge -2, SMILES [H]OP(=O)([O-])[O-]
- ATP (MNXM3; chebi:30616), C10H12N5O13P3, charge -4, SMILES NC1=NC=NC2=C1N=CN2[C@@H]1O[C@H](COP(=O)([O-])OP(=O)([O-])OP(=O)([O-])[O-])[C@@H](O)[C@H]1O
- H2O (WATER; mnx:WATER), H2O, charge 0, SMILES [H]O[H]

The same reaction in each source database:
- BiGG GBBTNabc (Gamma butyrobetaine transport in via ABC system): ADP C10H12N5O10P2 [cytosol] + Gamma-butyrobetaine [cytosol] + H+ [cytosol] + Phosphate [cytosol] = ATP C10H12N5O13P3 [cytosol] + H2O H2O [cytosol] + Gamma-butyrobetaine [extracellular]
